A KEGG ortholog group

Name of this ortholog: cytokine receptor-like factor 3
KEGG ortholog K24482
Symbol: CRLF3

Genes in model organisms:
- Homo sapiens (human): CRLF3
- Rattus norvegicus (rat): Crlf3
